Gdia_0881 regulon
Gluconacetobacter diazotrophicus PAl 5, RegPrecise 3

Regulator family: GntR/Others
Regulator locus tag: Gdia_0881
Regulog: Gdia_0881 - Rhodospirillales
Regulator type: Transcription factor
Size: 7 genes in 2 operons
Method: comparative genomics reconstruction; positions are relative to the first gene's start codon

Regulated operons:
- Gdia_0881. Sites: ATTGGTCCGGCCAAT at -94 (score 5.2); ATTGGTCAGACCAAT at -73 (score 5.1). Genes: Gdia_0881: Transcription regulator, GntR family.
- AZL_a06310-mhpD-COG4948-Gdia_0877-Gdia_0876-Gdia_0875. Sites: ATTGGTCTGACCAAT at -78 (score 5.1); ATTGGCCGGACCAAT at -57 (score 5.2). Genes: AZL_a06310 (Gdia_0880): 3-hydroxybutyrate dehydrogenase; mhpD (Gdia_0879): 5-carboxymethyl-2-hydroxymuconate Delta-isomerase; COG4948 (Gdia_0878): Mandelate racemase/muconate lactonizing protein; Gdia_0877: short-chain dehydrogenase/reductase SDR; Gdia_0876: RbsD or FucU transporter; Gdia_0875: amidohydrolase 2.
